phosphoethanolamine phosphohydrolase
KEGG reaction R06870

[Equation]
Ethanolamine phosphate + H2O <=> Ethanolamine + Orthophosphate

[Compounds]
H2O (C00001, H2O)
Orthophosphate (C00009, H3PO4)
Ethanolamine (C00189, C2H7NO)
Ethanolamine phosphate (C00346, C2H8NO4P)

[Substrate-product pairs]
Ethanolamine / Ethanolamine phosphate (RC00017)

[Pathways]
Glycerophospholipid metabolism (map00564)

[Enzymes]
phosphoethanolamine/phosphocholine phosphatase (EC 3.1.3.75)

[Orthologs]
phosphoethanolamine/phosphocholine phosphatase (PHOSPHO1, K06124): human PHOSPHO1

[Cross-references]
RHEA: 16092
